Galactose-3-O-sulfotransferase 3 (gene GAL3ST3, UniProt Q96A11, HMDBP08727, locus 11q13.1); also called Beta-galactose-3-O-sulfotransferase 3, Gal-beta-1, 3-GalNAc 3'-sulfotransferase 3, Gal3ST-3, Gal3ST3

Organism: Homo sapiens
EC: 2.8.2.-
Location: Golgi apparatus; Golgi stack membrane; Single-pass type II membrane protein (Probable)
General function: Involved in galactosylceramide sulfotransferase activity
Specific function: Transfers a sulfate to position 3 of non-reducing beta- galactosyl residues in N-glycans and core2-branched O-glycans. Has high activity towards Gal-beta-1,4-GlcNAc, Gal-beta-1,4(Fuc-alpha- 1,3)GlcNAc and lower activity towards Gal-beta-1,3(Fuc-alpha- 1,4)GlcNAc
Domains: Gal-3-0_sulfotr (PF06990)

Associated metabolites
Magnesium; Poly-N-acetyllactosamine

Gene Ontology
Component: membrane part; golgi apparatus; integral to membrane; intrinsic to membrane; intracellular membrane-bounded organelle; membrane-bounded organelle; organelle; cell part
Function: catalytic activity; transferase activity; galactosylceramide sulfotransferase activity; galactose 3-o-sulfotransferase activity; sulfotransferase activity; transferase activity, transferring sulfur-containing groups
Process: biosynthetic process; metabolic process

References
PMID 15489334, PMID 11356829, PMID 11323440